alanine metabolism (BRENDA pathway; reactions matched in BKMS-react)

1. L-aspartate = D-aspartate
   enzyme: amino-acid racemase (EC 5.1.1.10) [Escherichia coli K-12 ygeA; Bacillus subtilis subsp. subtilis str. 168 racX]; aspartate racemase (EC 5.1.1.13)
   note: natural substrates
   ids: KEGG R00491; MetaCyc ASPARTATE-RACEMASE-RXN; SABIO-RK 923; BRENDA BR166
2. L-aspartate = beta-alanine + CO2
   enzyme: aspartate 1-decarboxylase (EC 4.1.1.11) [Homo sapiens CSAD, GADL1; Mus musculus Csad, Gadl1; Escherichia coli K-12 panD; Bacillus subtilis subsp. subtilis str. 168 panD]; glutamate decarboxylase (EC 4.1.1.15) [Homo sapiens GAD1, GAD2; Mus musculus Gad1, Gad2; Saccharomyces cerevisiae S288C GAD1; Escherichia coli K-12 gadA, gadB; Arabidopsis thaliana GAD1, GAD2, GAD3, GAD4, GAD5]; tyrosine decarboxylase (EC 4.1.1.25) [Arabidopsis thaliana TYRDC]; sulfinoalanine decarboxylase (EC 4.1.1.29) [Homo sapiens CSAD, GADL1; Mus musculus Csad, Gadl1]
   note: natural substrates
   ids: KEGG R00489; MetaCyc ASPDECARBOX-RXN; SABIO-RK 921; BRENDA BR272
3. L-aspartate = L-alanine + CO2
   enzyme: aspartate 4-decarboxylase (EC 4.1.1.12); cystathionine gamma-lyase (EC 4.4.1.1) [Homo sapiens CTH; Mus musculus Cth; Saccharomyces cerevisiae S288C CYS3; Arabidopsis thaliana DES1; Bacillus subtilis subsp. subtilis str. 168 mccB]
   note: natural substrates
   ids: KEGG R00397; MetaCyc ASPARTATE-4-DECARBOXYLASE-RXN; SABIO-RK 858; BRENDA BR273
4. 5,6-dihydrouracil + H2O = 3-ureidopropanoate
   enzyme: maleimide hydrolase (EC 3.5.2.16); dihydropyrimidinase (EC 3.5.2.2) [Homo sapiens DPYS; Mus musculus Dpys; Arabidopsis thaliana PYD2]
   note: natural substrates
   ids: KEGG R02269; MetaCyc DIHYDROPYRIMIDINASE-RXN; SABIO-RK 503; BRENDA BR22718
5. 5,6-dihydrouracil + NADP+ = uracil + NADPH + H+
   enzyme: dihydropyrimidine dehydrogenase (NAD+) (EC 1.3.1.1) [Escherichia coli K-12 preA, preT]; dihydropyrimidine dehydrogenase (NADP+) (EC 1.3.1.2) [Homo sapiens DPYD; Mus musculus Dpyd; Arabidopsis thaliana PYD1]
   note: natural substrates
   ids: KEGG R00978; MetaCyc 1.3.1.2-RXN; SABIO-RK 471; BRENDA BR33762
6. (R)-lactate + NAD+ = pyruvate + NADH + H+
   enzyme: L-lactate dehydrogenase (EC 1.1.1.27) [Homo sapiens LDHAL6A, LDHAL6B, LDHA, LDHB, LDHC; Mus musculus Ldha, Ldhb, Ldhc; Bacillus subtilis subsp. subtilis str. 168 ldh]; D-lactate dehydrogenase (EC 1.1.1.28) [Escherichia coli K-12 ldhA]; D-2-hydroxyacid dehydrogenase (NAD+) (EC 1.1.1.345)
   note: natural substrates
   ids: KEGG R00704; MetaCyc DLACTDEHYDROGNAD-RXN; SABIO-RK 155; BRENDA BR29291
7. (R)-lactate + acceptor = pyruvate + reduced acceptor
   enzyme: no enzyme assigned; D-lactate dehydrogenase (acceptor) (EC 1.1.99.6)
   note: natural substrates
   ids: KEGG R00297; MetaCyc D-2-HYDROXY-ACID-DEHYDROGENASE-RXN; SABIO-RK 791; BRENDA BR29379
8. (R)-lactate + propionyl-CoA = propionate + (R)-lactoyl-CoA
   enzyme: propionate CoA-transferase (EC 2.8.3.1)
   note: This is an alternative substrate reaction of EC 2.8.3.1.; natural substrates
   ids: MetaCyc LACCOA-RXN; BRENDA BS360569
9. (S)-malate + NAD+ = oxaloacetate + NADH + H+
   enzyme: L-lactate dehydrogenase (EC 1.1.1.27) [Homo sapiens LDHAL6A, LDHAL6B, LDHA, LDHB, LDHC; Mus musculus Ldha, Ldhb, Ldhc; Bacillus subtilis subsp. subtilis str. 168 ldh]; D-lactate dehydrogenase (EC 1.1.1.28) [Escherichia coli K-12 ldhA]; malate dehydrogenase [NAD(P)+] (EC 1.1.1.299); L-2-hydroxycarboxylate dehydrogenase (NAD+) (EC 1.1.1.337); malate dehydrogenase (EC 1.1.1.37) [Homo sapiens MDH1, MDH2, PHGDH; Mus musculus Mdh1, Mdh2; Saccharomyces cerevisiae S288C MDH2, MDH1, MDH3; Escherichia coli K-12 mdh; Arabidopsis thaliana MDH1, MDH2, MDH3, At1g53240, At3g15020, At3g47520, PMDH1, PMDH2; Bacillus subtilis subsp. subtilis str. 168 mdh]; L-2-hydroxycarboxylate dehydrogenase [NAD(P)+] (EC 1.1.1.375); malate dehydrogenase (oxaloacetate-decarboxylating) (EC 1.1.1.38) [Homo sapiens ME2; Mus musculus Me2; Saccharomyces cerevisiae S288C MAE1; Escherichia coli K-12 maeA; Bacillus subtilis subsp. subtilis str. 168 mleA, maeA, malS]; hydroxypyruvate reductase (EC 1.1.1.81) [Homo sapiens GRHPR; Mus musculus Grhpr; Saccharomyces cerevisiae S288C GOR1; Escherichia coli K-12 ghrA, ghrB; Arabidopsis thaliana HPR2, HPR3]; malate dehydrogenase (NADP+) (EC 1.1.1.82) [Arabidopsis thaliana At5g58330]; 3-isopropylmalate dehydrogenase (EC 1.1.1.85) [Saccharomyces cerevisiae S288C LEU2; Escherichia coli K-12 leuB; Arabidopsis thaliana IMDH1, IMDH2, IMDH3; Bacillus subtilis subsp. subtilis str. 168 leuB]; phosphoglycerate dehydrogenase (EC 1.1.1.95) [Homo sapiens PHGDH; Mus musculus Phgdh; Saccharomyces cerevisiae S288C SER33, SER3; Escherichia coli K-12 serA; Arabidopsis thaliana PGDH1, PGDH2, PGDH3; Bacillus subtilis subsp. subtilis str. 168 serA]; diiodophenylpyruvate reductase (EC 1.1.1.96)
   note: natural substrates
   ids: KEGG R00342; MetaCyc MALATE-DEH-RXN,RXN-10813_WOP; SABIO-RK 113; BRENDA BR29300,BS188027
10. 3-hydroxypropanoate + NAD+ = 3-oxopropanoate + NADH + H+
   enzyme: 3-hydroxypropionate dehydrogenase (NADP+) (EC 1.1.1.298) [Escherichia coli K-12 rutE, ydfG]; 3-hydroxyisobutyrate dehydrogenase (EC 1.1.1.31) [Homo sapiens HIBADH; Mus musculus Hibadh; Arabidopsis thaliana At4g29120, At1g71170, At1g71180, At4g20930]; 3-hydroxypropionate dehydrogenase (EC 1.1.1.59); 2-hydroxy-3-oxopropionate reductase (EC 1.1.1.60) [Escherichia coli K-12 garR, glxR]
   note: natural substrates
   ids: KEGG R01608; MetaCyc 3-HYDROXYPROPIONATE-DEHYDROGENASE-RXN; SABIO-RK 1753; BRENDA BR29322
11. spermidine + acceptor + H2O = propane-1,3-diamine + 4-aminobutanal + reduced acceptor
   enzyme: methylamine dehydrogenase (amicyanin) (EC 1.4.9.1); spermidine dehydrogenase (EC 1.5.99.6)
   note: natural substrates
   ids: KEGG R01915; MetaCyc SPERMIDINE-DEHYDROGENASE-RXN; SABIO-RK 1969; BRENDA BR36917
12. D-methionine + pyruvate = 4-(methylsulfanyl)-2-oxobutanoate + L-alanine
   enzyme: D-amino-acid transaminase (EC 2.6.1.21) [Arabidopsis thaliana DAAT; Bacillus subtilis subsp. subtilis str. 168 dat]; D-methionine-pyruvate transaminase (EC 2.6.1.41)
   note: natural substrates
   ids: KEGG R03001; MetaCyc 2.6.1.41-RXN; BRENDA BR47395
13. L-valine + pyruvate = 3-methyl-2-oxobutanoate + L-alanine
   enzyme: alanine-oxo-acid transaminase (EC 2.6.1.12); branched-chain-amino-acid transaminase (EC 2.6.1.42) [Homo sapiens BCAT1, BCAT2; Mus musculus Bcat1, Bcat2; Saccharomyces cerevisiae S288C BAT1, BAT2; Escherichia coli K-12 ilvE; Arabidopsis thaliana BCAT1, BCAT2, BCAT3, BCAT5, BCAT6; Bacillus subtilis subsp. subtilis str. 168 ilvE, ilvK]; serine-pyruvate transaminase (EC 2.6.1.51) [Homo sapiens AGXT; Mus musculus Agxt; Arabidopsis thaliana AGT1]; valine-pyruvate transaminase (EC 2.6.1.66) [Escherichia coli K-12 avtA]
   note: natural substrates
   ids: KEGG R01215; MetaCyc VALINE-PYRUVATE-AMINOTRANSFER-RXN; BRENDA BR47703
14. L-valine + 2-oxoglutarate = 3-methyl-2-oxobutanoate + L-glutamate
   enzyme: 2-aminoadipate transaminase (EC 2.6.1.39) [Homo sapiens AADAT; Mus musculus Aadat; Saccharomyces cerevisiae S288C ARO8]; branched-chain-amino-acid transaminase (EC 2.6.1.42) [Homo sapiens BCAT1, BCAT2; Mus musculus Bcat1, Bcat2; Saccharomyces cerevisiae S288C BAT1, BAT2; Escherichia coli K-12 ilvE; Arabidopsis thaliana BCAT1, BCAT2, BCAT3, BCAT5, BCAT6; Bacillus subtilis subsp. subtilis str. 168 ilvE, ilvK]; leucine transaminase (EC 2.6.1.6); valine-pyruvate transaminase (EC 2.6.1.66) [Escherichia coli K-12 avtA]; (R)-amine:2-oxo acid transaminase (EC 2.6.1.B21)
   note: Also acts on L-isoleucine and L-leucine.; natural substrates
   ids: KEGG R01214; MetaCyc BRANCHED-CHAINAMINOTRANSFERVAL-RXN; SABIO-RK 1446; BRENDA BS356553
15. acetyl-CoA + propanoate = acetate + propanoyl-CoA
   enzyme: propionate CoA-transferase (EC 2.8.3.1); glutaconate CoA-transferase (EC 2.8.3.12); 5-hydroxypentanoate CoA-transferase (EC 2.8.3.14); succinyl-CoA:acetate CoA-transferase (EC 2.8.3.18)
   note: natural substrates
   ids: KEGG R00928; MetaCyc PROPIONATE-COA-TRANSFERASE-RXN; SABIO-RK 170; BRENDA BR48124
16. ATP + propanoate + CoA = AMP + diphosphate + propanoyl-CoA
   enzyme: acetate-CoA ligase (EC 6.2.1.1) [Homo sapiens ACSS1, ACSS2, ACSS3, DIP2A; Mus musculus Acss1, Acss2, Acss3, Dip2a; Saccharomyces cerevisiae S288C ACS1, ACS2; Escherichia coli K-12 acs; Arabidopsis thaliana ACS, AAE7; Bacillus subtilis subsp. subtilis str. 168 acsA]; propionate-CoA ligase (EC 6.2.1.17) [Homo sapiens ACSS1, ACSS2, ACSM3, ACSS3; Mus musculus Acss1, Acss2, Acsm3, Acss3; Escherichia coli K-12 prpE]; medium-chain acyl-CoA ligase (EC 6.2.1.2) [Homo sapiens ACSM2A, ACSM2B, ACSF2, ACSL3, ACSL6, ACSM1, ACSM3, ACSM4, ACSM5, ACSM6; Mus musculus Acsf2, Acsl3, Acsl6, Acsm1, Acsm2, Acsm3, Acsm4, Acsm5; Arabidopsis thaliana AAE11, AAE7]; phenylacetate-CoA ligase (EC 6.2.1.30) [Escherichia coli K-12 paaK]; 3-hydroxypropionyl-CoA synthase (EC 6.2.1.36); 3-(methylthio)propionyl-CoA ligase (EC 6.2.1.44)
   note: two-step reaction (see R01354+R00926); natural substrates
   ids: KEGG R00925; MetaCyc PROPIONATE--COA-LIGASE-RXN; SABIO-RK 1245; BRENDA BR68
17. spermine + O2 + H2O = spermidine + 3-aminopropanal + H2O2
   enzyme: N1-acetylpolyamine oxidase (EC 1.5.3.13) [Homo sapiens PAOX; Mus musculus Paox]; spermine oxidase (EC 1.5.3.16) [Homo sapiens SMOX; Mus musculus Smox; Arabidopsis thaliana PAO1, PAO4]; non-specific polyamine oxidase (EC 1.5.3.17) [Saccharomyces cerevisiae S288C FMS1; Arabidopsis thaliana PAO1, PAO3]
   note: natural substrates
   ids: KEGG R09076; MetaCyc RXN-9015; SABIO-RK 7728; BRENDA BR48997
18. 3-hydroxypropanoyl-CoA = acryloyl-CoA + H2O
   enzyme:  (EC 4.2.1); 3-hydroxypropionyl-CoA dehydratase (EC 4.2.1.116); enoyl-CoA hydratase (EC 4.2.1.17) [Homo sapiens HADHA, ECHS1, EHHADH; Mus musculus Hadha, Echs1, Ehhadh; Escherichia coli K-12 fadB, fadJ, paaF; Arabidopsis thaliana AIM1, ECHIA, At4g16800, MFP2; Bacillus subtilis subsp. subtilis str. 168 fadB]
   note: natural substrates
   ids: KEGG R03045; MetaCyc RXN-6383; SABIO-RK 2892; BRENDA BR49125
19. 1,3-diaminopropane + H2O + O2 = 3-aminopropanal + NH3 + H2O2
   enzyme: putrescine oxidase (EC 1.4.3.10); primary-amine oxidase (EC 1.4.3.21) [Homo sapiens AOC2, AOC3, MAOA, MAOB; Mus musculus Aoc2, Aoc3, Maoa, Maob; Escherichia coli K-12 tynA; Arabidopsis thaliana At1g31672, AO1, CuAOalpha2, CuAOalpha3, CuAOgamma1, CuAOgamma2, CuAOzeta]; diamine oxidase (EC 1.4.3.22) [Homo sapiens AOC1; Mus musculus Aoc1]
   note: natural substrates
   ids: KEGG R03139; MetaCyc RXN-6381; SABIO-RK 12691; BRENDA BS259126
20. 3-aminopropionaldehyde + NADP+ + H2O = 3-aminopropanoate + NADPH
   enzyme: aminobutyraldehyde dehydrogenase (EC 1.2.1.19) [Homo sapiens ALDH1A1, ALDH9A1, ALDH2; Mus musculus Aldh1a1, Aldh9a1, Aldh2; Escherichia coli K-12 patD, puuC; Arabidopsis thaliana ALDH10A8, ALDH10A9]; betaine-aldehyde dehydrogenase (EC 1.2.1.8) [Homo sapiens ALDH7A1; Mus musculus Aldh7a1; Escherichia coli K-12 betA, betB; Arabidopsis thaliana ALDH10A8, ALDH10A9; Bacillus subtilis subsp. subtilis str. 168 gbsA]
   note: natural substrates
   ids: MetaCyc RXN-6382; BRENDA BS371812
21. a D-amino acid + H2O + a quinone = a 2-oxo carboxylate + NH3 + a quinol
   enzyme: D-amino acid dehydrogenase (quinone) (EC 1.4.5.1)
   note: natural substrates
   ids: BRENDA BR49167
22. L-cysteine + [enzyme]-cysteine = L-alanine + [enzyme]-S-sulfanylcysteine
   enzyme: cysteine desulfurase (EC 2.8.1.7) [Homo sapiens NFS1; Mus musculus Nfs1; Saccharomyces cerevisiae S288C NFS1; Escherichia coli K-12 csdA, iscS, sufS; Arabidopsis thaliana NFS2, NIFS1; Bacillus subtilis subsp. subtilis str. 168 iscS1, iscS2, nifS, sufS]
   note: [Enzyme] is the enzyme itself [KO:K04487].; natural substrates
   ids: KEGG R07460; BRENDA BR49765
23. ATP + L-alanine + tRNAAla = AMP + diphosphate + L-alanyl-tRNAAla
   enzyme: proline-tRNA ligase (EC 6.1.1.15) [Homo sapiens EPRS1, PARS2; Mus musculus Eprs1, Pars2; Saccharomyces cerevisiae S288C AIM10, YHR020W; Escherichia coli K-12 proS; Arabidopsis thaliana At3g62120, OVA6; Bacillus subtilis subsp. subtilis str. 168 proS]; phenylalanine-tRNA ligase (EC 6.1.1.20) [Homo sapiens FARSA, FARSB, FARS2; Mus musculus Farsa, Farsb, Fars2; Saccharomyces cerevisiae S288C FRS2, FRS1, MSF1; Escherichia coli K-12 pheS, pheT; Arabidopsis thaliana At4g39280, At1g72550, At3g58140; Bacillus subtilis subsp. subtilis str. 168 pheS, pheT]; lysine-tRNA ligase (EC 6.1.1.6) [Homo sapiens KARS1; Mus musculus Kars1; Saccharomyces cerevisiae S288C KRS1, MSK1; Escherichia coli K-12 lysS, lysU; Arabidopsis thaliana At3g11710, OVA5; Bacillus subtilis subsp. subtilis str. 168 lysS]; alanine-tRNA ligase (EC 6.1.1.7) [Homo sapiens AARS1, AARS2; Mus musculus Aars1, Aars2; Saccharomyces cerevisiae S288C ALA1; Escherichia coli K-12 alaS; Arabidopsis thaliana EMB86, ALATS; Bacillus subtilis subsp. subtilis str. 168 alaS]
   note: natural substrates, nucleotide
   ids: KEGG R03038; BRENDA BR58
24. 2-propenoyl-CoA + reduced electron transfer flavoprotein = propanoyl-CoA + electron transfer protein
   enzyme: short-chain acyl-CoA dehydrogenase (EC 1.3.8.1) [Homo sapiens ACADS, ACADSB, IVD; Mus musculus Acads, Acadsb, Ivd]
   note: natural substrates
   ids: BRENDA BS370161
25. D-aspartate + H2O + O2 = oxaloacetate + NH3 + H2O2
   enzyme: D-aspartate oxidase (EC 1.4.3.1) [Homo sapiens DDO; Mus musculus Ddo]; D-glutamate(D-aspartate) oxidase (EC 1.4.3.15); D-amino-acid oxidase (EC 1.4.3.3) [Homo sapiens DAO; Mus musculus Dao]
   note: see R00357; natural substrates
   ids: KEGG R00359; MetaCyc D-ASPARTATE-OXIDASE-RXN; SABIO-RK 828; BRENDA BR36873
26. L-alanine = D-alanine
   enzyme: alanine racemase (EC 5.1.1.1) [Escherichia coli K-12 alr, dadX; Bacillus subtilis subsp. subtilis str. 168 alr1, alr2]; amino-acid racemase (EC 5.1.1.10) [Escherichia coli K-12 ygeA; Bacillus subtilis subsp. subtilis str. 168 racX]; ornithine racemase (EC 5.1.1.12); aspartate racemase (EC 5.1.1.13); 2-aminohexano-6-lactam racemase (EC 5.1.1.15); serine racemase (EC 5.1.1.18) [Homo sapiens SRR; Mus musculus Srr; Arabidopsis thaliana SR]; 4-hydroxyproline epimerase (EC 5.1.1.8); arginine racemase (EC 5.1.1.9); D-amino-acid transaminase (EC 2.6.1.21) [Arabidopsis thaliana DAAT; Bacillus subtilis subsp. subtilis str. 168 dat]
   note: natural substrates
   ids: KEGG R00401; MetaCyc ALARACECAT-RXN; SABIO-RK 862; BRENDA BR162
27. L-alanine + H2O + NAD+ = pyruvate + NH3 + NADH + H+
   enzyme: alanine dehydrogenase (EC 1.4.1.1) [Bacillus subtilis subsp. subtilis str. 168 ald]; aspartate dehydrogenase (EC 1.4.1.21); valine dehydrogenase (NAD+) (EC 1.4.1.23); secondary-alkyl amine dehydrogenase [NAD(P)+] (EC 1.4.1.28); glutamate dehydrogenase [NAD(P)+] (EC 1.4.1.3) [Homo sapiens GLUD1, GLUD2; Mus musculus Glud1; Arabidopsis thaliana GDH1, GDH2, GSH3]; valine dehydrogenase (NADP+) (EC 1.4.1.8); leucine dehydrogenase (EC 1.4.1.9) [Bacillus subtilis subsp. subtilis str. 168 yqiT]
   note: natural substrates
   ids: KEGG R00396; MetaCyc ALANINE-DEHYDROGENASE-RXN; SABIO-RK 857; BRENDA BR33794
28. L-alanine + 3-oxopropanoate = pyruvate + beta-alanine
   enzyme: putrescine-pyruvate transaminase (EC 2.6.1.113); beta-alanine—2-oxoglutarate transaminase (EC 2.6.1.120); beta-alanine-pyruvate transaminase (EC 2.6.1.18) [Homo sapiens AGXT2; Mus musculus Agxt2]; alanine transaminase (EC 2.6.1.2) [Homo sapiens GPT, GPT2; Mus musculus Gpt, Gpt2; Saccharomyces cerevisiae S288C ALT1; Escherichia coli K-12 alaA, alaC; Arabidopsis thaliana ALAAT1, ALAAT2, GGAT1, GGAT2]; (R)-3-amino-2-methylpropionate-pyruvate transaminase (EC 2.6.1.40) [Homo sapiens AGXT2; Mus musculus Agxt2]; taurine-pyruvate aminotransferase (EC 2.6.1.77)
   note: natural substrates
   ids: KEGG R00907; MetaCyc 2.6.1.18-RXN; BRENDA BR47385
29. L-alanine + 2-oxoglutarate = pyruvate + L-glutamate
   enzyme: aspartate transaminase (EC 2.6.1.1) [Homo sapiens GOT1L1, GOT1, GOT2; Mus musculus Got1l1, Got1, Got2; Saccharomyces cerevisiae S288C AAT2, AAT1; Escherichia coli K-12 aspC; Arabidopsis thaliana ASP1, ASP2, ASP3, ASP4, ASP5, PAT; Bacillus subtilis subsp. subtilis str. 168 aspB, yhdR]; alanine-oxo-acid transaminase (EC 2.6.1.12); alanine transaminase (EC 2.6.1.2) [Homo sapiens GPT, GPT2; Mus musculus Gpt, Gpt2; Saccharomyces cerevisiae S288C ALT1; Escherichia coli K-12 alaA, alaC; Arabidopsis thaliana ALAAT1, ALAAT2, GGAT1, GGAT2]; 2-aminoethylphosphonate-pyruvate transaminase (EC 2.6.1.37); 2-aminoadipate transaminase (EC 2.6.1.39) [Homo sapiens AADAT; Mus musculus Aadat; Saccharomyces cerevisiae S288C ARO8]; glycine transaminase (EC 2.6.1.4) [Homo sapiens AADAT; Mus musculus Aadat; Arabidopsis thaliana GGAT1, GGAT2]; branched-chain-amino-acid transaminase (EC 2.6.1.42) [Homo sapiens BCAT1, BCAT2; Mus musculus Bcat1, Bcat2; Saccharomyces cerevisiae S288C BAT1, BAT2; Escherichia coli K-12 ilvE; Arabidopsis thaliana BCAT1, BCAT2, BCAT3, BCAT5, BCAT6; Bacillus subtilis subsp. subtilis str. 168 ilvE, ilvK]; tyrosine transaminase (EC 2.6.1.5) [Homo sapiens TAT; Mus musculus Tat; Arabidopsis thaliana ISS1, TAT]; glutamate-prephenate aminotransferase (EC 2.6.1.79) [Arabidopsis thaliana PAT]
   note: natural substrates
   ids: KEGG R00258; MetaCyc ALANINE-AMINOTRANSFERASE-RXN,RXN-13698; SABIO-RK 763; BRENDA BR47397
30. 3-ureidopropanoate + H2O = beta-alanine + CO2 + NH3
   enzyme: beta-ureidopropionase (EC 3.5.1.6) [Homo sapiens UPB1; Mus musculus Upb1; Arabidopsis thaliana PYD3]
   note: natural substrates
   ids: KEGG R00905; MetaCyc BETA-UREIDOPROPIONASE-RXN; SABIO-RK 461; BRENDA BR19250
31. (R)-lactoyl-CoA = acryloyl-CoA + H2O
   enzyme: lactoyl-CoA dehydratase (EC 4.2.1.54)
   note: natural substrates
   ids: MetaCyc LACTOYL-COA-DEHYDRATASE-RXN; BRENDA BR3400
32. 4-aminobutanal + NAD+ + H2O = 4-aminobutanoate + NADH + H+
   enzyme:  (EC 1.2.1); aminobutyraldehyde dehydrogenase (EC 1.2.1.19) [Homo sapiens ALDH1A1, ALDH9A1, ALDH2; Mus musculus Aldh1a1, Aldh9a1, Aldh2; Escherichia coli K-12 patD, puuC; Arabidopsis thaliana ALDH10A8, ALDH10A9]; succinate-semialdehyde dehydrogenase (NAD+) (EC 1.2.1.24) [Homo sapiens ALDH2, ALDH5A1; Mus musculus Aldh2, Aldh5a1; Escherichia coli K-12 puuC; Arabidopsis thaliana ALDH5F1]; aldehyde dehydrogenase (NAD+) (EC 1.2.1.3) [Homo sapiens ALDH1A1, ALDH1B1, ALDH3A2, ALDH3B2, ALDH7A1, ALDH9A1, ALDH2; Mus musculus Aldh1a1, Aldh1a7, Aldh1b1, Aldh3a2, Aldh3b2, Aldh3b3, Aldh7a1, Aldh9a1, Aldh2; Saccharomyces cerevisiae S288C ALD2, ALD3, HFD1; Arabidopsis thaliana ALDH22A1, ALDH2B4, ALDH2B7, ALDH2C4, ALDH3F1, ALDH3H1, ALDH3I1, ALDH7B4; Bacillus subtilis subsp. subtilis str. 168 ywdH, aldX, dhaS, aldY]; 4-trimethylammoniobutyraldehyde dehydrogenase (EC 1.2.1.47) [Homo sapiens ALDH9A1; Mus musculus Aldh9a1; Arabidopsis thaliana ALDH10A8, ALDH10A9]; gamma-guanidinobutyraldehyde dehydrogenase (EC 1.2.1.54) [Arabidopsis thaliana ALDH10A8, ALDH10A9]; betaine-aldehyde dehydrogenase (EC 1.2.1.8) [Homo sapiens ALDH7A1; Mus musculus Aldh7a1; Escherichia coli K-12 betA, betB; Arabidopsis thaliana ALDH10A8, ALDH10A9; Bacillus subtilis subsp. subtilis str. 168 gbsA]
   note: natural substrates
   ids: KEGG R02549; MetaCyc AMINOBUTDEHYDROG-RXN; SABIO-RK 2464; BRENDA BR29390
33. L-glutamate + H2O + NAD+ = 2-oxoglutarate + NH3 + NADH + H+
   enzyme: alanine dehydrogenase (EC 1.4.1.1) [Bacillus subtilis subsp. subtilis str. 168 ald]; glutamate synthase (NADH) (EC 1.4.1.14) [Saccharomyces cerevisiae S288C GLT1; Arabidopsis thaliana GLT1]; glutamate dehydrogenase (EC 1.4.1.2) [Saccharomyces cerevisiae S288C GDH2; Bacillus subtilis subsp. subtilis str. 168 rocG, gudB]; aspartate dehydrogenase (EC 1.4.1.21); secondary-alkyl amine dehydrogenase [NAD(P)+] (EC 1.4.1.28); glutamate dehydrogenase [NAD(P)+] (EC 1.4.1.3) [Homo sapiens GLUD1, GLUD2; Mus musculus Glud1; Arabidopsis thaliana GDH1, GDH2, GSH3]; glutamate dehydrogenase (NADP+) (EC 1.4.1.4) [Saccharomyces cerevisiae S288C GDH1, GDH3; Escherichia coli K-12 gdhA]; L-amino-acid dehydrogenase (EC 1.4.1.5)
   note: NADPH (ec 1.4.1.3 and 1.4.1.4, see R00248); natural substrates
   ids: KEGG R00243; MetaCyc GLUTAMATE-DEHYDROGENASE-NADP+-RXN_WOP,GLUTAMATE-DEHYDROGENASE-RXN; SABIO-RK 755; BRENDA BR36868
34. propanoyl-CoA + NAD+ = acryloyl-CoA + NADH + H+
   enzyme: acrylyl-CoA reductase (NADPH) (EC 1.3.1.84) [Escherichia coli K-12 acuI]; acrylyl-CoA reductase (NADH) (EC 1.3.1.95)
   note: natural substrates
   ids: MetaCyc RXN-8568; SABIO-RK 14467; BRENDA BR50238
35. D-alanine + 2-oxoglutarate = pyruvate + D-glutamate
   enzyme: alanine transaminase (EC 2.6.1.2) [Homo sapiens GPT, GPT2; Mus musculus Gpt, Gpt2; Saccharomyces cerevisiae S288C ALT1; Escherichia coli K-12 alaA, alaC; Arabidopsis thaliana ALAAT1, ALAAT2, GGAT1, GGAT2]; D-amino-acid transaminase (EC 2.6.1.21) [Arabidopsis thaliana DAAT; Bacillus subtilis subsp. subtilis str. 168 dat]
   note: natural substrates
   ids: KEGG R01148; MetaCyc D-ALANINE-AMINOTRANSFERASE-RXN; SABIO-RK 1389; BRENDA BR47398
Gene names in square brackets are Swiss-Prot proteins with that EC number.